Curated chemical-gene interactions, Comparative Toxicogenomics Database
Organism: Felis catus

Interactions in context:
- ESR1 protein promotes the reaction [Estradiol results in increased abundance of the compound] (PMID 20334988)

Compound: Dinoprost (MeSH D015237)
